A human signalling or metabolic network element (an asterisk marks a variant)

Definition
Serotonin(extracellular) -- SLC6A4 -> Serotonin(cyto)

Steps
Step 1: Serotonin(extracellular) (Serotonin) is converted or moved to Serotonin(cyto) (Serotonin) by SLC6A4.

Metabolites
Serotonin (C00780)

Genes
SLC6A4; solute carrier family 6 member 4 (GeneID 6532)

Name of this network: Transport of serotonin, SLC6A4
KEGG network element N01902, Homo sapiens
Type: Reference

Network maps
Neuroactive ligand signaling (nt06544)

Pathways
Serotonergic synapse (hsa04726)
Neuroactive ligand signaling (hsa04082)

References
Berumen LC et al. Serotonin receptors in hippocampus. ScientificWorldJournal 2012:823493 (2012) doi:10.1100/2012/823493
